iRhto1108C (BioModels MODEL2408140001): Carbon fixation pathways in prokaryotes
Organism: an unnamed organism
23 reactions and 22 genes.
The model assigns no subsystems; reactions are grouped by the KEGG pathway of their KEGG reaction, so a group may be only a fragment of its pathway.

- acetate + ATP + coenzyme A → acetyl-CoA + AMP + diphosphate in the nucleus. acetyl-CoA synthetase (EC 6.2.1.1), encoded by MACS_rt [rt7532] or ACS2,ACS1 [rt6229].
- ATP + formate + THF ⇌ 10-formyl-THF + ADP + phosphate in the mitochondrion. formate-tetrahydrofolate ligase (EC 1.5.1.5), encoded by MIS1 [rt6998].
- H2O + 5,10-methenyl-THF ⇌ 10-formyl-THF + H+ in the mitochondrion. methenyltetrahydrofolate cyclohydrolase (EC 3.5.4.9), encoded by MIS1 [rt6998].
- fumarate + H2O ⇌ (S)-malate in the mitochondrion. fumarase (EC 4.2.1.2), encoded by FUM1 [rt5633].
- (S)-malate + NAD ⇌ H+ + NADH + oxaloacetate in the mitochondrion. malate dehydrogenase (EC 1.1.1.37), encoded by MDH1 [rt2810].
- fumarate + H2O ⇌ (S)-malate in the cytoplasm. fumarase (EC 4.2.1.2), encoded by FUM1 [rt5633].
- (S)-malate + NAD ⇌ H+ + NADH + oxaloacetate in the cytoplasm. malate dehydrogenase (EC 1.1.1.37), encoded by MDH2 [rt2246].
- (3S)-Citryl-CoA ⇌ acetyl-CoA + H+ + oxaloacetate in the cytoplasm. citryl-CoA ligase (acetyl-CoA-forming), encoded by rt1454.
- 2 acetyl-CoA → acetoacetyl-CoA + coenzyme A in the cytoplasm. acetyl-CoA C-acetyltransferase (EC 2.3.1.9), encoded by ERG10 [rt0310].
- acetyl-CoA + ATP + bicarbonate → ADP + H+ + malonyl-CoA + phosphate in the cytoplasm. acetyl-CoA carboxylase, reaction (EC 6.4.1.2), encoded by BPL1 [rt8036] and ACC1,HFA1 [rt0271].
- FADH2 + fumarate → FAD + H+ + succinate in the cytoplasm. soluble fumarate reductase (EC 1.3.1.6), encoded by FRD1 [rt3052].
- 5,10-methylenetetrahydrofolate + NADP(+) ⇌ 5,10-methenyl-THF + NADPH in the mitochondrion. methylenetetrahydrofolate dehydrogenase (NADP) (EC 1.5.1.5), encoded by MIS1 [rt6998].
- ATP + bicarbonate + pyruvate → ADP + H+ + oxaloacetate + phosphate in the cytoplasm. pyruvate carboxylase (EC 6.4.1.1), encoded by PYC2 [rt8262] or PYC1 [rt7325].
- ADP + phosphate + succinyl-CoA → ATP + coenzyme A + succinate in the mitochondrion. succinate-CoA ligase (ADP-forming) (EC 6.2.1.5), encoded by LSC2 [rt7599] and LSC1 [rt7776].
- acetoacetyl-CoA + coenzyme A → 2 acetyl-CoA in the peroxisome. acetyl-CoA C-acyltransferase (acetyl-CoA) (EC 2.3.1.9), encoded by POT1 [rt5445] or POTx2_rt [rt6860] or POTx3_rt [rt0697].
- 5,10-methylenetetrahydrofolate + NADP(+) ⇌ 5,10-methenyl-THF + NADPH in the cytoplasm. methylenetetrahydrofolate dehydrogenase (NADP) (EC 1.5.1.5), encoded by unknown gene.
- H2O + 5,10-methenyl-THF ⇌ 10-formyl-THF + H+ in the cytoplasm. methenyltetrahydrofolate cyclohydrolase (EC 1.5.1.5), encoded by unknown gene. gapfill reaction, gpr consists of mitochondrial C-1 THF synthase
- ATP + formate + THF ⇌ 10-formyl-THF + ADP + phosphate in the cytoplasm. formate-tetrahydrofolate ligase (EC 1.5.1.5), encoded by unknown gene. PMID 8464869. Irreversible. Found in S. cerevisiae responsible for 10fthf cofactor recovery for adenine and histidine biosynthesis. PubMed 8464869.
- acetate + ATP ⇌ Acetylphosphate + ADP in the cytoplasm. acetate kinase (EC 2.7.2.1, 2.7.2.15), encoded by rt5015.
- citrate ⇌ cis-aconitate + H2O in the mitochondrion. citrate to cis-aconitate(3-) (EC 4.2.1.3), encoded by ACO1,ACO2 [rt3256] or ACO2 [rt6232].
- cis-aconitate + H2O ⇌ isocitrate in the mitochondrion. cis-aconitate(3-) to isocitrate (EC 4.2.1.3), encoded by ACO1,ACO2 [rt3256] or ACO2 [rt6232].
- isocitrate + NADP(+) → 2-oxoglutarate + carbon dioxide + NADPH in the mitochondrion. isocitrate dehydrogenase (EC 1.1.1.42), encoded by IDP1 [rt2761].
- acetate + ATP + coenzyme A → acetyl-CoA + AMP + diphosphate in the cytoplasm. acetyl-CoA synthetase (EC 6.2.1.1), encoded by MACS_rt [rt7532] or ACS2,ACS1 [rt6229].

Genes: ERG10, MACS_rt, ACS2,ACS1, MIS1, FUM1, FRD1, MDH1, PYC2, PYC1, LSC2, LSC1, IDP1, POT1, POTx2_rt, POTx3_rt, rt5015, rt1454, ACO1,ACO2, ACO2, BPL1, ACC1,HFA1, MDH2